glutarate degradation

Organisms with evidence: Escherichia coli str. K-12 substr. MG1655, Pseudomonas putida KT2440
Source: MetaCyc
The source copy stores no step order; order and directions below are inferred from shared metabolites.

Identifier: PWY1G01-4
Pathway class: Carboxylic Acid Degradation
Expected taxonomic range: Bacteria
Key reactions: glutarate dioxygenase

Steps:
1. glutarate + 2-oxoglutarate + oxygen => (S)-2-hydroxyglutarate + succinate + CO2 (EC 1.14.11.64; RXN0-7316)
   enzyme: glutarate hydroxylase [Escherichia coli], encoded by glaH (b2659); located in cytosol
   enzyme: glutarate dioxygenase [Pseudomonas putida], encoded by csiD (PP_2909); cofactors: Fe2+; located in cytosol
2. (S)-2-hydroxyglutarate + oxygen => 2-oxoglutarate + hydrogen peroxide (EC 1.1.3.M4; RXN0-5364)
   enzyme: (S)-2-hydroxyglutarate oxidase [Pseudomonas putida], encoded by lhgO (Q88IT9); cofactors: FAD; located in cytosol

Genes (3): glaH, csiD, lhgO
